tenidap
Rattus norvegicus, Comparative Toxicogenomics Database, MeSH C062866

Effects on cell and tissue processes:
- tenidap inhibits the reaction [Indomethacin results in increased leukocyte tethering or rolling], in Venules (PMID 7783059)
